Paper: PMC5253346
Pathway figure: Proposed mechanisms for PLP-dependent reactions catalyzed by LmbF and CcbF
